MNXR192789: decanoyl-[acyl-carrier protein] acetylenase

Reaction: Dec-9-enoyl-[acyl-carrier protein] + 2 an oxidized ferredoxin [iron-sulfur] cluster + 2 H2O = 2 a reduced ferredoxin [iron-sulfur] cluster + decanoyl-[acyl-carrier protein] + O2
Not balanced or not checked.
EC numbers: 1.14.19.78 (decanoyl-[acyl-carrier protein] acetylenase)

The same reaction in each source database:
- KEGG R12716: Decanoyl-[acp] + 2 Reduced ferredoxin + Oxygen + 2 H+ <=> Dec-9-enoyl-[acyl-carrier protein] + 2 Oxidized ferredoxin + 2 H2O
